EC 1.18.6.1: nitrogenase (BRENDA) (part 7 of 8)
Reaction: 8 reduced ferredoxin + 8 H+ + N2 + 16 ATP + 16 H2O = 8 oxidized ferredoxin + H2 + 2 NH3 + 16 ADP + 16 phosphate

Variants (continued):
- V70A (mutation in MoFe subunit. Mutant protein will catalyze the reduction and coupling of CO to form methane, ethane, ethylene, propene, and propane); Azotobacter vinelandii [Yang 2011]
- V70A (site-directed mutagenesis of an alpha subunit residue of the MoFe cofactor, mutation alters the active site structure, trapping of propargyl alcohol at the active site for structure analysis); Azotobacter vinelandii [Benton 2003]
- V70A (site-directed mutagenesis, increased the hydrazine reduction activity, reduced Km comapred to the wild-type enzyme); Azotobacter vinelandii [Barney 2004]
- V70A (site-directed mutagenesis, substitution of alpha-70Val by alanine results in an increased capacity for the reduction of the larger alkyne propyne); Azotobacter vinelandii [Dos Santos 2007]
- V70A/H195Q (mutant used for freeze-trapping the FeMo-cofactor in a S=1/2 state with hydrazine as substrate. The trapped intermediate incorporates a hydrazine-derived species bound to the FeMo-cofactor. EPR and ENDOR analysis of the adduct); Azotobacter vinelandii [Barney 2005]
- V70G (mutation in MoFe subunit. Mutant protein will catalyze the reduction and coupling of CO to form methane, ethane, ethylene, propene, and propane); Azotobacter vinelandii [Yang 2011]
- V70G (site-directed mutagenesis, the mutant MoFe protein variant shows an increased capacity for reduction of the terminal alkyne, 1-butyne, but no detectable reduction of the internal alkyne 2-butyne); Azotobacter vinelandii [Dos Santos 2007]
- V70I (site-directed mutagenesis, decreased the hydrazine reduction activity); Azotobacter vinelandii [Barney 2004]
- V70I (site-directed mutagenesis, substitution by isoleucine at this position nearly eliminates the capacity for the reduction of acetylene); Azotobacter vinelandii [Dos Santos 2007]
- V70I (substitution of alpha70Val by alpha70Ile results in a MoFe protein that is hampered in its ability to reduce a range of substrates including acetylene and N2, yet retains normal proton reduction activity. The mutant shows H2 evolution of greater than 2200 nmol/min/mg MoFe protein, which is 95% of the wild-type specific activity); Azotobacter vinelandii [Sarma 2010]
- V70I (the mutant is suitable for analysis of reaction intermediates, since it exhibits the highest concentration of trapped H+-intermediate when turned over under Ar); Azotobacter vinelandii [Curatti 2007]
- V70X (site-directed mutagenesis, substitution of valine with an amino acid with a smaller side chain increases the hydrazine reduction activity, substitution with an amino acid with a larger side chain decreases the enzyme activity with N2, acetylene or hydrazine); Azotobacter vinelandii [Barney 2004]
- Y236A site-directed mutagenesis, a variant of NifDDELTAHup, nitrogen-fixing ability, H2 production rate, and reduction rate of acetylene (under Ar) of the mutant compared to the NifD control, overview; Anabaena sp. [Masukawa 2010]
- Y236D site-directed mutagenesis, a variant of NifDDELTAHup, nitrogen-fixing ability, H2 production rate, and reduction rate of acetylene (under Ar) of the mutant compared to the NifD control, overview; Anabaena sp. [Masukawa 2010]
- Y236F site-directed mutagenesis, a variant of NifDDELTAHup, nitrogen-fixing ability, H2 production rate, and reduction rate of acetylene (under Ar) of the mutant compared to the NifD control, overview; Anabaena sp. [Masukawa 2010]
- Y236H site-directed mutagenesis, a variant of NifDDELTAHup, nitrogen-fixing ability, H2 production rate, and reduction rate of acetylene (under Ar) of the mutant compared to the NifD control, overview; Anabaena sp. [Masukawa 2010]
- Y236M site-directed mutagenesis, a variant of NifDDELTAHup, nitrogen-fixing ability, H2 production rate, and reduction rate of acetylene (under Ar) of the mutant compared to the NifD control, overview; Anabaena sp. [Masukawa 2010]
- Y236N site-directed mutagenesis, a variant of NifDDELTAHup, nitrogen-fixing ability, H2 production rate, and reduction rate of acetylene (under Ar) of the mutant compared to the NifD control, overview; Anabaena sp. [Masukawa 2010]
- Y236T site-directed mutagenesis, a variant of NifDDELTAHup, nitrogen-fixing ability, H2 production rate, and reduction rate of acetylene (under Ar) of the mutant compared to the NifD control, overview; Anabaena sp. [Masukawa 2010]

Subunits:
- Fe protein of both enzyme forms: 2 * 30000-31000, gamma2, SDS-PAGE; Rhodobacter capsulatus [Schneider 1997]
- FeFe protein of iron-only enzyme: 2 * 59000 + 2 * 51000 + 2 * 13500, alpha2beta2gamma2, SDS-PAGE; Rhodobacter capsulatus [Schneider 1997]
- Kp2 structure analysis bound to Vo2+ and at different pH, overview; Klebsiella pneumoniae [Petersen 2008b]
- Kp2 structure analysis bound to Vo2+, ATP, and ADP, characterization of the metal-nucleotide coordination environment, overview; Klebsiella pneumoniae [Petersen 2008a]
- MoFe protein 4 * 60000 + Fe protein 2 * 30800, SDS-PAGE; Azotobacter chroococcum [Yates 1975]
- MoFe protein: 2 * 59000 + 2 * 57000, alpha2beta2, SDS-PAGE; Rhodobacter capsulatus [Schneider 1997]
- VFe protein form 1 has alphabeta2 conformation, VFe protein form 2 has alpha2beta2 conformation; Azotobacter vinelandii [Blanchard 1996]
- alpha-beta-monomer of the FeMo protein consists of the FeMo cofactor FeMo-co with the substrate reduction site and the [4Fe-4S] cluster; Azotobacter vinelandii [Mortenson 1979]
- apo-MoFe protein has a alpha2beta2 subunit composition and interacts with Fe protein, can be rebuilt by addition of FeMo-cofactor; Azotobacter vinelandii [Christiansen 1998]
- component Gd1, subunits of 53000 and 57500 Da, component Gd2, subunits of 33000 Da, SDS-PAGE; Gluconacetobacter diazotrophicus [Fisher 2005]
- components of the electron transfer chains in nitrogenase and its homologue, overview; Azotobacter vinelandii [Hu 2010]
- enzyme consists of 2 proteins: a molybdenum and iron-containing protein (MoFe protein, component I, dinitrogenase) and an iron containing protein, Fe protein, component II, dinitrogenase reductase, together they form the active nitrogenase complex; Rhodobacter capsulatus, Klebsiella pneumoniae, Azotobacter vinelandii, Rhodospirillum rubrum, Allochromatium vinosum [Vignais 1985]
- enzyme consists of the two components Gd1 and Gd2, each containing two subunits. Half-amximal catalytic activity for Gd1 is reached at a Gd1/Gd2 ratio of 4:1; Gluconacetobacter diazotrophicus [Fisher 2005]
- enzyme is composed of 2 metalloproteins: Fe protein and MoFe protein which are assumed to associate and dissociate to transfer a single electron to the substrates; Azotobacter vinelandii [Duyvis 1998]
- overall enzyme complex structure with the MoFe protein, containing FeMo-cofactors and P-clusters, and 2 iron proteins, one with a [4Fe4S] cluster and MgATP, overview, components are encoded by the nif genes; Azotobacter vinelandii [Igarashi 2003]
- the NafY protein monomerizes upon binding to the FeMo cofactor; Azotobacter vinelandii [Rubio 2004]
- x * 233000, SDS-PAGE; Azotobacter vinelandii [Yang 2014]
- x * 31000, NifH, SDS-PAGE; Azotobacter vinelandii [Ivleva 2016]
- x * 33000, NifM, SDS-PAGE; Azotobacter vinelandii [Ivleva 2016]
- dimer; Klebsiella pneumoniae, Clostridium pasteurianum, Azotobacter vinelandii, Rhodospirillum rubrum, Allochromatium vinosum, Bradyrhizobium japonicum, Paenibacillus polymyxa, Bradyrhizobium lupini, Anabaena cylindrica, Azotobacter chroococcum, Corynebacterium flavescens [Vignais 1985, Winter 1976, Mortenson 1979]
- dimer (2 * 26141-28000, unassociated NafY protein, sequence calculation and sedimentation equilibrium centrifugation); Azotobacter vinelandii [Rubio 2004]
- dimer (2 * 27500, SDS-PAGE); Clostridium pasteurianum [Tso 1974]
- dimer (2 * 36000, SDS-PAGE); Rhizobium sp. [Kush 1985]
- dimer (Fe protein is a dimer of 2 identical subunits, MW 27500-34600, various methods, overview); Bradyrhizobium japonicum, Klebsiella pneumoniae, Clostridium pasteurianum, Azotobacter vinelandii, Paenibacillus polymyxa, Rhodospirillum rubrum, Allochromatium vinosum, Bradyrhizobium lupini, Azotobacter chroococcum, Escherichia coli, Rhizobium sp., Desulfovibrio desulfuricans, Anabaena cylindrica, Leptolyngbya boryana, Gloeocapsa sp., Corynebacterium flavescens, Ornithopus sativus [Eady 1980, Eady 1974]
- heterotetramer (x-ray crystallography); Azotobacter vinelandii [Spatzal 2015]
- tetramer; Clostridium pasteurianum, Bradyrhizobium japonicum, Klebsiella pneumoniae, Azotobacter vinelandii, Paenibacillus polymyxa, Rhodospirillum rubrum, Allochromatium vinosum, Bradyrhizobium lupini, Anabaena cylindrica, Azotobacter chroococcum, Corynebacterium flavescens, Escherichia coli, Rhizobium sp., Desulfovibrio desulfuricans, Leptolyngbya boryana, Gloeocapsa sp., Ornithopus sativus, Cyanobacterium sp., Rhodobacter capsulatus [Vignais 1985, Winter 1976, Eady 1974, Mortenson 1979, Houchins 1984, Schneider 1997]
- tetramer (MoFe protein 1 * 55000 + 1 * 59000 + Fe protein 2 * 33500, SDS-PAGE); Rhodobacter capsulatus [Hallenbeck 1982]
- tetramer (MoFe protein is an alpha2beta2-tetramer); Rhodobacter capsulatus, Klebsiella pneumoniae, Azotobacter vinelandii, Rhodospirillum rubrum, Allochromatium vinosum [Vignais 1985]
- tetramer (alpha: 55000, beta: 59500); Rhodobacter capsulatus [Vignais 1985]
- tetramer (alpha: 56000, beta: 59000); Rhizobium sp. [Kush 1985]
- tetramer (alpha: 58500, beta: 58500); Rhodospirillum rubrum [Vignais 1985]
- tetramer (component I Fe protein 2 * 27500 + component II MoFe protein 1 * 60000 + 1 * 51000, SDS-PAGE); Clostridium pasteurianum [Tso 1974]
- tetramer (tungsten-substituted enzyme component); Rhodobacter capsulatus [Siemann 2003]

Molecular weight:
- comparison of amino acid composition; Klebsiella pneumoniae, Clostridium pasteurianum, Azotobacter vinelandii [Zumft 1975]
- enzyme consists of 2 proteins: a molybdenum and iron-containing protein, MoFe protein, component I, dinitrogenase, and an iron containing protein, Fe protein, component II, dinitrogenase reductase, together they form the active nitrogenase complex; Rhodobacter capsulatus, Klebsiella pneumoniae, Azotobacter vinelandii, Rhodospirillum rubrum, Allochromatium vinosum [Vignais 1985, Palmer 1975]
- the nitrogenase activity is resolved into two components. The component 1 has a molecular size of approximately 250 kDa, as estimated by gel filtration, and sodium dodecyl sulfate-polyacrylamide gels reveals two predominant bands with molecular sizes near 57000 and 62000 Da, consistent with an alpha2beta2 tetramer as in eubacterial component 1 proteins. For the component 2 a molecular size of approximately 120000 Da is estimated by gel filtration, with a subunit molecular size near 31000 Da, indicating that the component 2 protein is a tetramer; Methanosarcina barkeri [Lobo 1990]
- 13500 Da (FeFe protein of iron-only enzyme: 2 * 59000 + 2 * 51000 + 2 * 13500, alpha2beta2gamma2, SDS-PAGE); Rhodobacter capsulatus [Schneider 1997]
- 160000 Da (MoFe protein, estimation from Mo content, ultracentrifugation); Allochromatium vinosum [Winter 1976]
- 160000-270000 Da (MoFe protein: various methods, overview); Bradyrhizobium japonicum, Klebsiella pneumoniae, Clostridium pasteurianum, Azotobacter vinelandii, Allochromatium vinosum, Bradyrhizobium lupini, Azotobacter chroococcum [Eady 1980, Winter 1976]
- 168000 Da (MoFe protein, ultracentrifugation); Clostridium pasteurianum [Eady 1980]
- 180000 Da (MoFe protein, gel filtration); Bradyrhizobium japonicum [Eady 1980]
- 194000 Da (MoFe protein, gel filtration); Bradyrhizobium lupini [Eady 1980, Whitting 1974]
- 200000 Da; Bradyrhizobium japonicum, Klebsiella pneumoniae, Clostridium pasteurianum [Eady 1980, Winter 1976]
- 200000 Da (MoFe protein, gel filtration); Clostridium pasteurianum [Eady 1980]
- 200000 Da (MoFe protein, ultracentrifugation); Bradyrhizobium japonicum, Klebsiella pneumoniae [Winter 1976]
- 200000-250000 Da (tungsten-substituted enzyme component, gel filtration); Rhodobacter capsulatus [Siemann 2003]
- 210000 Da (MoFe protein, gel filtration); Clostridium pasteurianum [Tso 1974]
- 216000 Da (MoFe protein, gel filtration); Azotobacter vinelandii [Eady 1980]
- 216000 Da (nitrogenase complex); Cyanobacterium sp. [Houchins 1984]
- 219000 Da (MoFe protein, gel filtration); Rhizobium sp. [Kush 1985]
- 220000 Da (MoFe protein, gel filtration); Klebsiella pneumoniae, Anabaena cylindrica [Palmer 1975, Hallenbeck 1979]
- 220000-250000 Da (component I MoFe protein); Klebsiella pneumoniae, Clostridium pasteurianum, Azotobacter vinelandii [Shah 1984]
- 226000 Da (MoFe protein, gel filtration); Klebsiella pneumoniae [Eady 1980]
- 227000 Da (MoFe protein, gel filtration); Azotobacter chroococcum [Yates 1975]
- 230000 Da (MoFe protein); Azotobacter vinelandii, Rhodobacter capsulatus, Rhodospirillum rubrum [Duyvis 1998, Vignais 1985, Hallenbeck 1982, Johnson 1996]
- 270000 Da (MoFe protein, ultracentrifugation); Azotobacter vinelandii [Eady 1980, Winter 1976]
- 27500 Da (2 * 27500, SDS-PAGE); Clostridium pasteurianum [Tso 1974]
- 27500 Da (component I Fe protein 2 * 27500 + component II MoFe protein 1 * 60000 + 1 * 51000, SDS-PAGE); Clostridium pasteurianum [Tso 1974]
- 30800 Da (MoFe protein 4 * 60000 + Fe protein 2 * 30800, SDS-PAGE); Azotobacter chroococcum [Yates 1975]
- 33500 Da (MoFe protein 1 * 55000 + 1 * 59000 + Fe protein 2 * 33500, SDS-PAGE); Rhodobacter capsulatus [Hallenbeck 1982]
- 35000-40000 Da (Fe protein); Azotobacter vinelandii [Zumft 1975]
- 36000 Da (2 * 36000, SDS-PAGE); Rhizobium sp. [Kush 1985]
- 40000 Da (Fe protein, ultracentrifugation); Clostridium pasteurianum [Winter 1976]
- 40000-74000 Da (Fe protein: various methods, overview); Bradyrhizobium japonicum, Klebsiella pneumoniae, Clostridium pasteurianum, Azotobacter vinelandii, Bradyrhizobium lupini [Eady 1980, Winter 1976]
- 44000 Da (FeMo cofactor-NafY protein complex, gel filtration); Azotobacter vinelandii [Rubio 2004]
- 46000 Da (NafY protein, gel filtration, sedimentation equilibrium centrifugation); Azotobacter vinelandii [Rubio 2004]
- 51000 Da (Fe protein, gel filtration); Bradyrhizobium japonicum [Winter 1976]
- 51000 Da (FeFe protein of iron-only enzyme: 2 * 59000 + 2 * 51000 + 2 * 13500, alpha2beta2gamma2, SDS-PAGE); Rhodobacter capsulatus [Schneider 1997]
- 51000 Da (component I Fe protein 2 * 27500 + component II MoFe protein 1 * 60000 + 1 * 51000, SDS-PAGE); Clostridium pasteurianum [Tso 1974]
- 55000 Da (MoFe protein 1 * 55000 + 1 * 59000 + Fe protein 2 * 33500, SDS-PAGE); Rhodobacter capsulatus [Hallenbeck 1982]
- 55000-60000 Da (component II Fe protein); Klebsiella pneumoniae, Clostridium pasteurianum, Azotobacter vinelandii [Shah 1984, Zumft 1975]
- 56000 Da (Fe protein, gel filtration); Clostridium pasteurianum [Winter 1976, Tso 1974]
- 57000 Da (MoFe protein: 2 * 59000 + 2 * 57000, alpha2beta2, SDS-PAGE); Rhodobacter capsulatus [Schneider 1997]
- 59000 Da (FeFe protein of iron-only enzyme: 2 * 59000 + 2 * 51000 + 2 * 13500, alpha2beta2gamma2, SDS-PAGE); Rhodobacter capsulatus [Schneider 1997]
- 59000 Da (MoFe protein 1 * 55000 + 1 * 59000 + Fe protein 2 * 33500, SDS-PAGE); Rhodobacter capsulatus [Hallenbeck 1982]
- 59000 Da (MoFe protein: 2 * 59000 + 2 * 57000, alpha2beta2, SDS-PAGE); Rhodobacter capsulatus [Schneider 1997]
- 60000 Da (Fe protein); Cyanobacterium sp., Clostridium pasteurianum, Azotobacter vinelandii, Azotobacter chroococcum [Houchins 1984, Kim 1994]
- 60000 Da (MoFe protein 4 * 60000 + Fe protein 2 * 30800, SDS-PAGE); Azotobacter chroococcum [Yates 1975]
- 60000 Da (about); Clostridium pasteurianum, Azotobacter vinelandii, Azotobacter chroococcum [Kim 1994]
- 60000 Da (component I Fe protein 2 * 27500 + component II MoFe protein 1 * 60000 + 1 * 51000, SDS-PAGE); Clostridium pasteurianum [Tso 1974]
- 61500 Da (Fe protein); Rhodospirillum rubrum [Vignais 1985]
- 62000 Da (Fe protein, gel filtration); Klebsiella pneumoniae [Winter 1976, Palmer 1975]
- 63000 Da (Fe protein); Azotobacter vinelandii, Rhodobacter capsulatus [Duyvis 1998, Vignais 1985, Hallenbeck 1982, Johnson 1996]
- 64000 Da (Fe protein, gel filtration); Azotobacter vinelandii, Azotobacter chroococcum [Winter 1976, Yates 1975]
- 65000 Da (Fe protein, gel filtration); Bradyrhizobium lupini [Winter 1976, Whitting 1974]
- 66800 Da (Fe protein); Klebsiella pneumoniae [Zumft 1975]
- 68200 Da (Fe protein, ultracentrifugation); Klebsiella pneumoniae [Winter 1976]
- 74000 Da (Fe protein, gel filtration); Rhizobium sp. [Kush 1985]

pH optimum:
- 6.5 (SCN- reduction); Azotobacter vinelandii [Rasche 1997]
- 6.5-8; Beggiatoa alba [Polman 1988]
- 7 (assay at); Azotobacter vinelandii, Paenibacillus polymyxa [Benton 2003, Liu 2019]
- 7 (assay at, N2 reduction activity); Azotobacter vinelandii [Barney 2004]
- 7-8 (assay at, hydrazine reduction activity); Azotobacter vinelandii [Barney 2004]
- 7.1-7.3 (with substrates: N2, C2H2); Xanthobacter autotrophicus [Berndt 1978]
- 7.3; Azotobacter vinelandii [Bulen 1972]
- 7.4 (assay at); Klebsiella pneumoniae, Azotobacter vinelandii [Shah 1986, Burgess 1980, Fisher 2000, Bursey 1998]
- 7.5 (assay at, acetylene reduction); Methanococcus maripaludis [Dodsworth 2007]
- 7.8; Azotobacter vinelandii [Yang 2014]
- 8 (assay at); Klebsiella pneumoniae [Cui 2003]

pH range:
- 6.5-8.3 (pH 6.5: no activity below, pH 8.3: about 70% of activity maximum); Xanthobacter autotrophicus [Berndt 1978]
- 6.5-8.5 (below and above no remaining activity); Rhodobacter capsulatus [Schneider 1997]
- 7.3 (narrow range); Gluconacetobacter diazotrophicus [Fisher 2005]

Temperature optimum:
- 15-40 °C (no maximum with Ti3+ as reductant); Azotobacter vinelandii [Erickson 1999]
- 25 °C (assay at); Azotobacter vinelandii, Klebsiella pneumoniae [Benton 2003, Cui 2003]
- 29 °C; Beggiatoa alba [Polman 1988]
- 30 °C (assay at); Klebsiella pneumoniae, Azotobacter vinelandii, Nitrospirillum amazonense, Rhizobium sp., Clostridium pasteurianum [Shah 1986, Bulen 1972, Song 1985, Kush 1985, Burgess 1980, Erickson 1999, Fisher 2000, Bursey 1998, Barney 2004]
- 30 °C (in vivo assay at); Gluconacetobacter diazotrophicus [Tejera 2004]
- 37 °C (assay at); Paenibacillus polymyxa [Liu 2019]

Temperature range:
- using buffer 3-(N-morpholino)propanesulfonic acid, which has a very small temperature coefficient, temperature-dependent elctron transfer rate constants are observed, with nonlinear Arrhenius plots and with electron transfers gated across the temperature range by a conformational change that involves the binding of numerous water molecules, consistent with an unchanging electron transfer mechanism. There is no solvent kinetic isotope effect throughout the temperature range studied, consistent with an unchanging mechanismn. The nonlinear Arrhenius plots are explained by the change in heat capacity caused by the binding of water molecules in an invariant gating electron transfer mechanism. The observations contradict the idea of a change in electron transfer mechanism with cooling; Azotobacter vinelandii [Mayweather 2012]
- 13-45 °C; Azotobacter vinelandii [Dilworth 1998]
- 15-40 °C (no maximum with Ti3+ as reductant); Azotobacter vinelandii [Erickson 1999]

pH stability:
- 5-8 (MoFe protein stable); Azotobacter chroococcum [Yates 1975]
- 8.7 (50% loss of activity after overnight dialysis at pH 8.7); Azotobacter chroococcum [Yates 1975]
- 9.5 (the enzyme is stable when incubated at pH 9.5. At higher pH values and under turnover conditions, the enzyme is slowly inactivated. Initially the enzyme is reversibly inhibited (about 90%) for substrate reduction at pH 9.5, yet in a second, slower process, the enzyme becomes irreversibly inactivated as measured by substrate reduction at the optimal pH of 7.8. Incubation of the enzyme alone at pH 9.5 shows only minimal activity loss even after 4 h); Azotobacter vinelandii [Yang 2014]

Thermal stability:
- Fe protein: cold labile; Azotobacter vinelandii [Bulen 1972]
- 22 °C (Fe protein, half-life: 18 h); Azotobacter vinelandii [Bulen 1972]

Stability:
- Fe protein is salt sensitive; Clostridium pasteurianum [Mortenson 1972]
- nitrogenase complex is more stable than either the MoFe protein or the Fe protein alone; Azotobacter vinelandii [Bulen 1972]

Storage:
- -15°C, anaerobic storage, overnight, complete loss of activity; Azotobacter vinelandii [Burns 1972]
- 0°C, anaerobic conditions, FeMo protein stable; Azotobacter vinelandii [Bulen 1972]
- 22°C, O2-free atmosphere, pH 7-8, stable; Azotobacter vinelandii [Burns 1972]
- 5°C, O2-free atmosphere, overnight, 80% loss of activity; Azotobacter vinelandii [Burns 1972]

References:
[Duyvis 1998] Duyvis, M.G.; Wassink, H.; Haaker, H. Nitrogenase of Azotobacter vinelandii: kinetic analysis of the Fe protein redox cycle (1998), Biochemistry, 37, 17345-17354.
[Vignais 1985] Vignais, P.M.; Colbeau, A.; Willison, J.C.; Jouanneau, Y. Hydrogenase, nitrogenase, and hydrogen metabolism in the photosynthetic bacteria (1985), Adv. Microb. Physiol., 26, 155-234.
[Eady 1980] Eady, R.R. Isolation and characterization of various nitrogenases (1980), Methods Enzymol., 69, 753-778.
[Winter 1976] Winter, H.C.; Burris, R.H. Nitrogenase (1976), Annu. Rev. Biochem., 45, 409-426.
[Eady 1974] Eady, R.R.; Postgate, J.R. Nitrogenase (1974), Nature, 249, 805-810.
[Mortenson 1979] Mortenson, L.E.; Thorneley, R.N.F. Structure and function of nitrogenase (1979), Annu. Rev. Biochem., 48, 387-418.
[Shah 1984] Shah, V.K.; Ugalde, R.A.; Imperial, J.; Brill, W.J. Molybdenum in nitrogenase (1984), Annu. Rev. Biochem., 53, 231-257.
[Houchins 1984] Houchins, J.P. The physiology and biochemistry of hydrogen metabolism in cyanobacteria (1984), Biochim. Biophys. Acta, 768, 227-255.
[Palmer 1975] Palmer, G. Iron-sulfur proteins (1975), The Enzymes, 3rd Ed. (Boyer, P. D. , ed. ), 12, 1-56.
[Burns 1972] Burns, R.C.; Hardy, R.W.F. Purification of nitrogenase and crystallization of its Mo-Fe protein (1972), Methods Enzymol., 24, 480-496.
[Shah 1986] Shah, V.K. Isolation and characterization of nitrogenase from Klebsiella pneumoniae (1986), Methods Enzymol., 118, 511-519.
[Bulen 1972] Bulen, W.A.; LeComte, J.R. Nitrogenase complex and its components (1972), Methods Enzymol., 24B, 456-470.
[Mortenson 1972] Mortenson, L.E. Purification aof nitrogenase from Clostridium pasteurianum (1972), Methods Enzymol., 24B, 446-456.
[Polman 1988] Polman, J.K.; Larkin, J.M. Properties of in vivo nitrogenase activity in Beggiatoa alba (1988), Arch. Microbiol., 150, 126-130.
[Song 1985] Song, S.D.; Hartmann, A.; Burris, R.H. Purification and properties of the nitrogenase of Azospirillum amazonense (1985), J. Bacteriol., 164, 1271-1277.
[Kush 1985] Kush, A.; Elmerich, C.; Aubert, J.P. Nitrogenase of Sesbania Rhizobium strain ORS571: purification, properties, and 'switch-off' by ammonia (1985), J. Gen. Microbiol., 131, 1765-1777.
[Burgess 1980] Burgess, B.K.; Jacobs, D.B.; Stiefel, E.I. Large-scale purification of high activity Azotobacter vinelandii nitrogenase (1980), Biochim. Biophys. Acta, 614, 196-209.
[Tso 1974] Tso, M.Y.W. Some properties of the nitrogenase proteins from Clostridium pasteurianum. Molecular weight, subunit structure, isoelectric point and EPR spectra (1974), Arch. Microbiol., 99, 71-80.
[Whitting 1974] Whitting, M.J.; Dilworth, M.J. Legume root nodule nitrogenase. Purification, properties, and studies on its genetic control (1974), Biochim. Biophys. Acta, 371, 337-351.
[Yates 1975] Yates, M.G.; Planque, K.; Eur. J. Biochem. 60, 467-476 (1975) Nitrogenase from Azotobacter chroococcum. Purification and properties of the component proteins
[Berndt 1978] Berndt, H.; Lowe, D.J.; Yates, M.G. The nitrogen-fixing system of Corynebacterium autotrophicum. Purification and properties of the nitrogenase components and two ferredoxins (1978), Eur. J. Biochem., 86, 133-142.
[Hallenbeck 1979] Hallenbeck, P.C.; Kostel, P.J.; Benemann, J.R. Purification and properties of nitrogenase from the cyanobacterium, Anabaena cylindrica (1979), Eur. J. Biochem., 98, 275-284.
[Hallenbeck 1982] Hallenbeck, P.C.; Meyer, C.; Vignais, P.M. Nitrogenase from the photosynthetic bacterium Rhodopseudomonas capsulata: purification and molecular properties (1982), J. Bacteriol., 149, 708-717.
[Zumft 1975] Zumft, W.G.; Mortenson, L.E. The nitrogen-fixing complex of bacteria (1975), Biochim. Biophys. Acta, 416, 1-52.
[Schneider 1997] Schneider, K.; Gollan, U.; Drottboom, M.; Selsemeier-Voigt, S.; Muller, A. Comparative biochemical characterization of the iron-only nitrogenase and the molybdenum nitrogenase from Rhodobacter capsulatus (1997), Eur. J. Biochem., 244, 789-800.
[Rasche 1997] Rasche, M.E.; Seefeldt, L.C.; Biochemistry 36, 8574-8585 (1997) Reduction of thiocyanate, cyanate, and carbon disulfide by nitrogenase: kinetic characterization and EPR spectroscopic analysis
[Christiansen 1998] Christiansen, J.; Goodwin, P.J.; Lanzilotta, W.N.; Seefeldt, L.C.; Dean, D.R. Catalytic and biophysical properties of a nitrogenase Apo-MoFe protein produced by a nifB-deletion mutant of Azotobacter vinelandii (1998), Biochemistry, 37, 12611-12623.
[Erickson 1999] Erickson, J.A.; Nyborg, A.C.; Johnson, J.L.; Truscott, S.M.; Gunn, A.; Nordmeyer, F.R.; Watt, G.D. Enhanced efficiency of ATP hydrolysis during nitrogenase catalysis utilizing reductants That form the all-ferrous redox state of the Fe protein (1999), Biochemistry, 38, 14279-14285.
[Fisher 2000] Fisher, K.; Dilworth, M.J.; Kim, C.H.; Newton, W.E. Azotobacter vinelandii nitrogenases with substitutions in the FeMo-cofactor environment of the MoFe protein: effects of acetylene or ethylene on interactions with H+, HCN, and CN- (2000), Biochemistry, 39, 10855-10865.
[Bursey 1998] Bursey, E.H.; Burgess, B.K. Characterization of a variant iron protein of nitrogenase that is impaired in its ability to adopt the MgATP-induced conformational change (1998), J. Biol. Chem., 273, 16927-16934.
[Dilworth 1998] Dilworth, M.J.; Fisher, K.; Kim, C.H.; Newton, W.E. Effects on substrate reduction of substitution of histidine-195 by glutamine in the alpha-subunit of the MoFe protein of Azotobacter vinelandii nitrogenase (1998), Biochemistry, 37, 17495-17505.
[Kim 1994] Kim, J.; Rees, D.C. Nitrogenase and biological nitrogen fixation (1994), Biochemistry, 33, 389-397.
[Johnson 1996] Johnson, J.L.; Tolley, A.M.; Erickson, J.A.; Watt, G.D. Steady-state kinetic studies of dithionite utilization, component protein interaction, and the formation of an oxidized iron protein intermediate during Azotobacter vinelandii nitrogenase catalysis (1996), Biochemistry, 35, 11336-11342.
[Blanchard 1996] Blanchard, C.Z.; Hales, B.J. Isolation of two forms of the nitrogenase VFe protein from Azotobacter vinelandii (1996), Biochemistry, 35, 472-478.
[Siemann 2003] Siemann, S.; Schneider, K.; Oley, M.; Muller, A. Characterization of a tungsten-substituted nitrogenase isolated from Rhodobacter capsulatus (2003), Biochemistry, 42, 3846-3857.
[Benton 2003] Benton, P.M.; Laryukhin, M.; Mayer, S.M.; Hoffman, B.M.; Dean, D.R.; Seefeldt, L.C. Localization of a substrate binding site on the FeMo-cofactor in nitrogenase: trapping propargyl alcohol with an alpha-70-substituted MoFe protein (2003), Biochemistry, 42, 9102-9109.
[Tejera 2004] Tejera, N.A.; Ortega, E.; Rodes, R.; Lluch, C. Influence of carbon and nitrogen sources on growth, nitrogenase activity, and carbon metabolism of Gluconacetobacter diazotrophicus (2004), Can. J. Microbiol., 50, 745-750.
[Igarashi 2003] Igarashi, R.Y.; Seefeldt, L.C. Nitrogen fixation: the mechanism of the Mo-dependent nitrogenase (2003), Crit. Rev. Biochem. Mol. Biol., 38, 351-384.
[Cui 2003] Cui, Z.; Dunford, A.J.; Durrant, M.C.; Henderson, R.A.; Smith, B.E. Binding sites of nitrogenase: kinetic and theoretical studies of cyanide binding to extracted FeMo-cofactor derivatives (2003), Inorg. Chem., 42, 6252-6264.
[Rubio 2004] Rubio, L.M.; Singer, S.W.; Ludden, P.W. Purification and characterization of NafY (apodinitrogenase gamma subunit) from Azotobacter vinelandii (2004), J. Biol. Chem., 279, 19739-19746.
[Barney 2004] Barney, B.M.; Igarashi, R.Y.; Dos Santos, P.C.; Dean, D.R.; Seefeldt, L.C. Substrate interaction at an iron-sulfur face of the FeMo-cofactor during nitrogenase catalysis (2004), J. Biol. Chem., 279, 53621-53624.
[Barney 2005] Barney, B.M.; Laryukhin, M.; Igarashi, R.Y.; Lee, H.I.; Dos Santos, P.C.; Yang, T.C.; Hoffman, B.M.; Dean, D.R.; Seefeldt, L.C. Trapping a hydrazine reduction intermediate on the nitrogenase active site (2005), Biochemistry, 44, 8030-8037.
[Fisher 2005] Fisher, K.; Newton, W.E. Nitrogenase proteins from Gluconacetobacter diazotrophicus, a sugarcane-colonizing bacterium (2005), Biochim. Biophys. Acta, 1750, 154-165.
[Dodsworth 2007] Dodsworth, J.A.; Leigh, J.A. NIFI1,2 inhibits nitrogenase by competing with Fe protein for binding to the MoFe protein (2007), Biochem. Biophys. Res. Commun., 364, 378-382.
[Petersen 2008a] Petersen, J.; Fisher, K.; Lowe, D.J. Structural basis for VO2+ inhibition of nitrogenase activity (A): 31P and 23Na interactions with the metal at the nucleotide binding site of the nitrogenase Fe protein identified by ENDOR spectroscopy (2008), J. Biol. Inorg. Chem., 13, 623-635.
[Petersen 2008b] Petersen, J.; Mitchell, C.J.; Fisher, K.; Lowe, D.J. Structural basis for VO(2+)-inhibition of nitrogenase activity: (B) pH-sensitive inner-sphere rearrangements in the 1H-environment of the metal coordination site of the nitrogenase Fe-protein identified by ENDOR spectroscopy (2008), J. Biol. Inorg. Chem., 13, 637-650.
[Dos Santos 2007] Dos Santos, P.C.; Mayer, S.M.; Barney, B.M.; Seefeldt, L.C.; Dean, D.R. Alkyne substrate interaction within the nitrogenase MoFe protein (2007), J. Inorg. Biochem., 101, 1642-1648.
[Curatti 2007] Curatti, L.; Hernandez, J.A.; Igarashi, R.Y.; Soboh, B.; Zhao, D.; Rubio, L.M. In vitro synthesis of the iron-molybdenum cofactor of nitrogenase from iron, sulfur, molybdenum, and homocitrate using purified proteins (2007), Proc. Natl. Acad. Sci. USA, 104, 17626-17631.
[Masukawa 2010] Masukawa, H.; Inoue, K.; Sakurai, H.; Wolk, C.P.; Hausinger, R.P. Site-directed mutagenesis of the Anabaena sp. strain PCC 7120 nitrogenase active site to increase photobiological hydrogen production (2010), Appl. Environ. Microbiol., 76, 6741-6750.
[Hu 2010] Hu, Y.; Fay, A.W.; Lee, C.C.; Wiig, J.A.; Ribbe, M.W. Dual functions of NifEN: insights into the evolution and mechanism of nitrogenase (2010), Dalton Trans., 39, 2964-2971.
[Sarma 2010] Sarma, R.; Barney, B.; Keable, S.; Dean, D.; Seefeldt, L.; Peters, J. Insights into substrate binding at FeMo-cofactor in nitrogenase from the structure of an alpha70Ile MoFe protein variant (2010), J. Inorg. Biochem., 104, 385-389.
[Mayweather 2012] Mayweather, D.; Danyal, K.; Dean, D.R.; Seefeldt, L.C.; Hoffman, B.M. Temperature invariance of the nitrogenase electron transfer mechanism (2012), Biochemistry, 51, 8391-8398.
[Lobo 1990] Lobo, A.L.; Zinder, S.H. Nitrogenase in the archaebacterium Methanosarcina barkeri 227 (1990), J. Bacteriol., 172, 6789-6796.
[Yang 2011] Yang, Z.Y.; Dean, D.R.; Seefeldt, L.C. Molybdenum nitrogenase catalyzes the reduction and coupling of CO to form hydrocarbons (2011), J. Biol. Chem., 286, 19417-19421.
[Yang 2014] Yang, K.Y.; Haynes, C.A.; Spatzal, T.; Rees, D.C.; Howard, J.B. Turnover-dependent inactivation of the nitrogenase MoFe-protein at high pH (2014), Biochemistry, 53, 333-343 .
[Spatzal 2015] Spatzal, T.; Perez, K.A.; Howard, J.B.; Rees, D.C. Catalysis-dependent selenium incorporation and migration in the nitrogenase active site iron-molybdenum cofactor (2015), eLife, 4, e11620 .
[Ivleva 2016] Ivleva, N.B.; Groat, J.; Staub, J.M.; Stephens, M. Expression of active subunit of nitrogenase via integration into plant organelle genome (2016), PLoS ONE, 11, e0160951 .
[Liu 2019] Liu, X.; Zhao, X.; Li, X.; Chen, S. Suppression of hesA mutation on nitrogenase activity in Paenibacillus polymyxa WLY78 with the addition of high levels of molybdate or cystine (2019), PeerJ, 7, e6294.